Psilocybin (cpd04744) in ModelSEED biochemistry

formula C12H16N2O4P, charge -1, mass 284.0; SMILES C[NH+](C)CCc1c[nH]c2cccc(OP(=O)([O-])[O-])c12; InChIKey QVDSEJDULKLHCG-UHFFFAOYSA-M

Synonyms: 3-(2-dimethylaminoethyl)indol-4-yl dihydrogen phosphate; 3-[2-(dimethylamino)ethyl]-1H-indol-4-yl dihydrogen phosphate; 3-[2-(dimethylazaniumyl)ethyl]-1H-indol-4-yl phosphate; 4-phosphoryloxy-N,N-dimethyltryptamine; O-phosphoryl-4-hydroxy-N,N-dimethyltryptamine; Psilocybine; indocybin

KEGG C07576; MetaCyc CPD-20576; ChEBI 139072

Formed in:
- Psilocin => Psilocybin (rxn12125)
- S-Adenosyl-homocysteine + H+ + 3-(2-trimethylaminoethyl)indol-4-yl dihydrogen phosphate => S-Adenosyl-L-methionine + Psilocybin (rxn42338)
- S-Adenosyl-L-methionine + 4-hydroxy-N-methyltryptamine 4-phosphate <=> S-Adenosyl-homocysteine + H+ + Psilocybin (rxn42363)
- 2 S-Adenosyl-L-methionine + 4-hydoxytryptamine 4-phosphate <=> 2 S-Adenosyl-homocysteine + 2 H+ + Psilocybin (rxn43621, EC 2.1.1.345)
Consumed in:
- ADP + H+ + Psilocybin => ATP + Psilocin (rxn46447)
- H2O + Psilocybin => Phosphate + Psilocin (rxn46752)